Reactions with no subsystem in Staphylococcus aureus (part 1 of 2)
Subsystem of Staphylococcus aureus N315 (BioModels MODEL2007150001), a genome-scale metabolic model of Staphylococcus aureus. It holds 323 reactions and 167 genes.

1. (3R)-3-Hydroxyacyl-[acyl-carrier-protein]:NADP+ oxidoreductase, EC 1.1.1.100, 1.1.1.-
   (3R)-3-Hydroxyacyl-[acyl-carrier protein] + NADP+ <=> 3-Oxoacyl-[acyl-carrier protein] + NADPH + H+  (cytosol)
   Genes: SA1074 or SA1123

2. Acyl-[acyl-carrier-protein]:malonyl-[acyl-carrier-protein], EC 2.3.1.41, 2.3.1.179
   Acyl-[acyl-carrier protein] + Malonyl-[acyl-carrier protein] <=> 3-Oxoacyl-[acyl-carrier protein] + CO2 + Acyl-carrier protein  (cytosol)
   Genes: SA0843

3. i00016
   Octanoyl-[acp] + Sulfur <=> S-lipoate + Acyl-carrier protein  (cytosol)

4. thiol-containing-reductant:hydroperoxide oxidoreductase, EC 1.11.1.15
   2 Aryl thiol + ROOH <=> Oxidized thiol-containing reductant + H2O + ROH  (cytosol)
   Genes: SA0366 or SA1535 or SA1680

5. L-iditol:NAD+ 2-oxidoreductase, EC 1.1.1.14
   L-Iditol + NAD+ <=> L-Sorbose + NADH + H+  (cytosol)
   Genes: SA0239 or SA0240

6. D-Mannitol-1-phosphate:NAD+ 5-oxidoreductase, EC 1.1.1.17
   D-Mannitol 1-phosphate + NAD+ <=> D-Fructose 6-phosphate + NADH + H+  (cytosol)
   Genes: SA1963

7. R07378
   C00281 + D-Glyceraldehyde 3-phosphate <=> D-Erythrose 4-phosphate + D-Fructose 6-phosphate  (cytosol)

8. CTP:D-fructose-6-phosphate 1-phosphotransferase, EC 2.7.1.11
   CTP + D-Fructose 6-phosphate <=> CDP + D-Fructose 1,6-bisphosphate  (cytosol)
   Genes: SA1521

9. R01846
   CTP + Sedoheptulose 7-phosphate <=> CDP + Sedoheptulose 1,7-bisphosphate  (cytosol)

10. CTP:pyruvate O2-phosphotransferase, EC 2.7.1.40
   CTP + Pyruvate <=> CDP + Phosphoenolpyruvate  (cytosol)
   Genes: SA1520

11. UTP:pyruvate O2-phosphotransferase, EC 2.7.1.40
   UTP + Pyruvate <=> UDP + Phosphoenolpyruvate  (cytosol)
   Genes: SA1520

12. ITP:pyruvate O2-phosphotransferase, EC 2.7.1.40
   ITP + Pyruvate <=> IDP + Phosphoenolpyruvate  (cytosol)
   Genes: SA1520

13. Phosphoenolpyruvate:protein-L-histidine N-pros-phosphotransferase, EC 2.7.3.9
   Phosphoenolpyruvate + Protein histidine <=> Pyruvate + Protein N(pi)-phospho-L-histidine  (cytosol)
   Genes: SA0935

14. pyruvate:NAD+ 2-oxidoreductase (CoA-acetylating), EC 1.2.4.1, 1.8.1.4, 2.3.1.12
   Pyruvate + CoA + NAD+ <=> Acetyl-CoA + CO2 + NADH  (cytosol)
   Genes: SA0943-1 or SA0944 or SA0946 or SA1349 or SA0945

15. pyruvate:NADP+ 2-oxidoreductase (CoA-acetylating), EC 1.2.1.51
   Pyruvate + CoA + NADP+ <=> Acetyl-CoA + CO2 + NADPH  (cytosol)

16. Acetyl-CoA:ribosomal-protein-L-alanine N-acetyltransferase, EC 2.3.1.266, 2.3.1.267
   Acetyl-CoA + Ribosomal-protein L-alanine <=> CoA + Ribosomal-protein N-acetyl-L-alanine  (cytosol)
   Genes: SA1855

17. R00370
   Acetyl-CoA + Glycine <=> CoA + 2-Amino-3-oxobutanoate  (cytosol)

18. Acetyl-CoA:peptide Nalpha-acetyltransferase
   Acetyl-CoA + Peptide <=> CoA + Nalpha-Acetylpeptide  (cytosol)

19. Acetyl-CoA:carnitine O-acetyltransferase, EC 2.3.1.7
   Acetyl-CoA + Carnitine <=> CoA + O-Acetylcarnitine  (cytosol)

20. i00014
   Acyl-CoA + Acetate <=> Fatty acid + Acetyl-CoA  (cytosol)

21. i00015
   Acetoacetyl-CoA + Acetate <=> Acetoacetate + Acetyl-CoA  (cytosol)

22. Acetyl-CoA:carbon-dioxide ligase (ADP-forming), EC 2.1.3.15
   Acetyl-CoA + Carboxybiotin-carboxyl-carrier protein <=> Malonyl-CoA + Holo-[carboxylase]  (cytosol)
   Genes: SA1522 or SA1523

23. biotin-carboxyl-carrier-protein:carbon-dioxide ligase (ADP-forming), EC 6.3.4.14
   ATP + Holo-[carboxylase] + HCO3- <=> ADP + Orthophosphate + Carboxybiotin-carboxyl-carrier protein  (cytosol)
   Genes: SA1357 or SA1434

24. BIOMASS_Heinemann
   0.213054 L-Alanine + 0.111232 L-Arginine + 0.1732 L-Asparagine + 0.261826 L-Aspartate 4-semialdehyde + 0.0192 L-Cysteine + 0.128404 L-Glutamine + 0.272384 L-Glutamate + 0.190372 Glycine + 0.073566 L-Histidine + 0.269934 L-Isoleucine + 0.282708 L-Leucine + 0.23607 L-Lysine + 0.083908 L-Methionine + 0.137802 L-Phenylalanine + 0.116502 L-Proline + 0.198104 L-Serine + 0.179384 L-Threonine + 0.023038 L-Tryptophan + 0.1192 L-Tyrosine + 0.207868 L-Valine + 56.3185 ATP + 0.02028 dATP + 0.0099 dCTP + 0.0099 dGTP + 0.02028 dTTP + 0.05952 CTP + 0.05952 GTP + 0.06072 UTP + 1.86893 Potassium cation + 0.125342 Magnesium cation + 0.27853 Sodium cation + 0.139258 Orthophosphate + 0.06685 D-Glucose + 4.62e-05 Acetyl-CoA + 2.8e-06 Succinyl-CoA + 5.6e-05 CoA + 9.38e-05 FAD + 0.0020062 NAD+ + 4.62e-05 NADH + 0.0001218 NADP+ + 0.0003738 NADPH => Biomass  (cytosol)

25. 1,2-Diacyl-sn-glycerol acylhydrolase, EC 3.1.1.3
   1,2-Diacyl-sn-glycerol + H2O <=> 2-Acylglycerol + Fatty acid  (cytosol)
   Genes: SA0309 or SA2463

26. 2-Lysophosphatidylcholine acylhydrolase, EC 3.1.1.5
   Phosphatidylcholine + 2 H2O <=> sn-Glycero-3-phosphocholine + 2 Fatty acid  (cytosol)

27. 2-Acyl-sn-glycero-3-phosphocholine acylhydrolase, EC 3.1.1.5
   sn-Glycero-3-phosphocholine + Carboxylate <=> 2-Acyl-sn-glycero-3-phosphocholine + H2O  (cytosol)

28. R04499
   1-(1-Alkenyl)-sn-glycero-3-phosphocholine + H2O <=> C06015 + sn-Glycero-3-phosphocholine  (cytosol)

29. pyruvate:[dihydrolipoyllysine-residue, EC 1.2.4.1
   Pyruvate + Lipoamide <=> S-Acetyldihydrolipoamide + CO2  (cytosol)
   Genes: SA0943-1 or SA0944

30. (2S)-2-{[1-(R)-carboxyethyl]amino}pentanoate dehydrogenase (NAD+,, EC 1.5.1.28
   (2S)-2-{[1-(R)-Carboxyethyl]amino}pentanoate + NAD+ + H2O <=> L-Norvaline + Pyruvate + NADH + H+  (cytosol)
   Genes: SA2095

31. 2-Acetolactate pyruvate-lyase (carboxylating), EC 2.2.1.6
   2-Acetolactate + Thiamin diphosphate <=> 2-(alpha-Hydroxyethyl)thiamine diphosphate + Pyruvate  (cytosol)
   Genes: SA1859 or SA1860 or SA2008

32. (S)-2-Acetolactate pyruvate-lyase (carboxylating), EC 2.2.1.6
   (S)-2-Acetolactate + Thiamin diphosphate <=> 2-(alpha-Hydroxyethyl)thiamine diphosphate + Pyruvate  (cytosol)
   Genes: SA1859 or SA1860 or SA2008

33. R06860
   2-Oxoglutarate + Isochorismate <=> (1R,6R)-6-Hydroxy-2-succinylcyclohexa-2,4-diene-1-carboxylate + Pyruvate + CO2  (cytosol)

34. L-Aspartate-4-semialdehyde hydro-lyase (adding pyruvate and
   L-Aspartate 4-semialdehyde + Pyruvate <=> L-2,3-Dihydrodipicolinate + 2 H2O  (cytosol)

35. Cystathionine L-homocysteine-lyase (deaminating)
   Cystathionine + H2O <=> L-Homocysteine + Ammonia + Pyruvate  (cytosol)

36. S-Alkyl-L-cysteine alkylthiol-lyase (deaminating), EC 4.4.1.13
   S-Alkyl-L-cysteine + H2O <=> Alkyl thiol + Ammonia + Pyruvate  (cytosol)
   Genes: SA0346

37. R04992
   C05816 + Isochorismate <=> (1R,6R)-6-Hydroxy-2-succinylcyclohexa-2,4-diene-1-carboxylate + Thiamin diphosphate + Pyruvate  (cytosol)

38. Pyruvate carboxy-lyase, EC 4.1.1.1
   Pyruvate <=> Acetaldehyde + CO2  (cytosol)

39. D-xylulose-5-phosphate:thiamin diphosphate, EC 2.2.1.1, 2.2.1.3
   D-Xylulose 5-phosphate + Thiamin diphosphate <=> alpha,beta-Dihydroxyethyl-TPP + D-Glyceraldehyde 3-phosphate  (cytosol)
   Genes: SA1177

40. R07246
   C00281 + D-Glyceraldehyde 3-phosphate <=> D-Ribose 5-phosphate + D-Xylulose 5-phosphate  (cytosol)

41. D-Sedoheptulose-7-phosphate:thiamin diphosphate, EC 2.2.1.1
   Sedoheptulose 7-phosphate + Thiamin diphosphate <=> alpha,beta-Dihydroxyethyl-TPP + D-Ribose 5-phosphate  (cytosol)
   Genes: SA1177

42. (S)-2-Aceto-2-hydroxybutanoate pyruvate-lyase (carboxylating), EC 2.2.1.6
   2-Oxobutanoate + 2-(alpha-Hydroxyethyl)thiamine diphosphate <=> (S)-2-Aceto-2-hydroxybutanoate + Thiamin diphosphate  (cytosol)
   Genes: SA1859 or SA1860 or SA2008

43. R00622
   2-Oxoglutarate + Thiamin diphosphate <=> C05816 + CO2  (cytosol)

44. i00017
   S-Ribosyl-L-homocysteine <=> (S)-4,5-Dihydroxypentane-2,3-dione + L-Homocysteine  (cytosol)

45. Protein-N(pai)-phosphohistidine:sugar N(pai)-phosphotransferase
   Protein N(pi)-phospho-L-histidine + Sugar <=> Protein histidine + Sugar phosphate  (cytosol)

46. Protein-N(pai)-phosphohistidine:sugar N(pai)-phosphotransferase, EC 2.7.1.208
   Protein N(pi)-phospho-L-histidine + Maltose <=> Protein histidine + Maltose 6'-phosphate  (cytosol)
   Genes: SA0233 or SA2114

47. Protein-N(pai)-phosphohistidine:sugar N(pai)-phosphotransferase, EC 2.7.1.207
   Protein N(pi)-phospho-L-histidine + Lactose <=> Protein histidine + Lactose 6'-phosphate  (cytosol)
   Genes: SA1992 or SA1993

48. ATP:protein-L-histidine N(pi)-phosphotransferase, EC 2.7.13.1
   ATP + Protein histidine <=> ADP + Protein N(pi)-phospho-L-histidine  (cytosol)

49. Lactose 6-phosphate 6-phosphogalactohydrolase, EC 3.2.1.85
   Lactose 6'-phosphate + H2O <=> beta-D-Glucose + D-Galactose 6-phosphate  (cytosol)
   Genes: SA1991

50. beta-D-Glucoside glucohydrolase, EC 3.2.1.21
   Cellobiose + H2O <=> 2 beta-D-Glucose  (cytosol)

51. 6-Phospho-beta-D-galactoside 6-phosphogalactohydrolase, EC 3.2.1.85
   6-Phospho-beta-D-galactoside + H2O <=> Alcohol + D-Galactose 6-phosphate  (cytosol)
   Genes: SA1991

52. alcohol:NAD+ oxidoreductase, EC 1.1.1.71
   Alcohol + NAD+ <=> Aldehyde + NADH + H+  (cytosol)

53. Aldehyde:NAD+ oxidoreductase, EC 1.2.1.3, 1.2.1.5
   Aldehyde + NAD+ + H2O <=> Carboxylate + NADH  (cytosol)
   Genes: SA0162 or SA1736 or SA1924

54. Carboxylic-ester hydrolase, EC 3.1.1.1
   Ester + H2O <=> Alcohol + Carboxylate  (cytosol)
   Genes: SA0416 or SA0734

55. triacylglycerol acylhydrolase, EC 3.1.1.3, 3.1.1.34, 3.1.1.79
   Triacylglycerol + H2O <=> Diacylglycerol + Carboxylate  (cytosol)
   Genes: SA0309 or SA2463

56. 1,2-Diacyl-sn-glycerol acylhydrolase, EC 3.1.1.3, 3.1.1.79
   Diacylglycerol + H2O <=> 1-Acylglycerol + Carboxylate  (cytosol)
   Genes: SA0309 or SA2463

57. Acyl-CoA hydrolase, EC 3.1.2.18, 3.1.2.19, 3.1.2.20
   Acyl-CoA + H2O <=> CoA + Carboxylate  (cytosol)

58. N-Acyl-L-amino-acid amidohydrolase, EC 3.5.1.14
   N-Acyl-L-amino acid + H2O <=> Carboxylate + L-Amino acid  (cytosol)

59. rxn07056, EC 3.5.1.1, 3.5.1.2, 3.5.1.3, 3.5.1.4
   Amide + H2O <=> Carboxylate + Ammonia  (cytosol)
   Genes: SA1310 or SA0920 or SA1841

60. Acyl phosphate phosphohydrolase, EC 3.6.1.7
   Acyl phosphate + H2O <=> Carboxylate + Orthophosphate  (cytosol)
   Genes: SA1236

61. L-Ornithine:2-oxo-acid aminotransferase, EC 2.6.1.13
   L-Ornithine + 2-Oxo acid <=> L-Glutamate 5-semialdehyde + L-Amino acid  (cytosol)
   Genes: SA0179 or SA0818

62. 1-Phosphatidyl-D-myo-inositol inositolphosphohydrolase, EC 4.6.1.13
   1-Phosphatidyl-D-myo-inositol <=> D-myo-Inositol 1,2-cyclic phosphate + Diacylglycerol  (cytosol)
   Genes: SA0091

63. alcohol:NAD+ oxidoreductase
   Alcohol + NAD+ <=> C00709 + NADH + H+  (cytosol)

64. Secondary_alcohol:NAD+ oxidoreductase, EC 1.1.1.1
   C00432 + NAD+ <=> C00709 + NADH + H+  (cytosol)
   Genes: SA0143 or SA0562

65. Orthophosphoric-monoester phosphohydrolase (alkaline optimum), EC 3.1.3.1, 3.1.3.2
   Orthophosphoric monoester + H2O <=> Alcohol + Orthophosphate  (cytosol)
   Genes: SA2420

66. Glycerophosphodiester glycerophosphohydrolase, EC 3.1.4.46
   Glycerophosphodiester + H2O <=> Alcohol + sn-Glycerol 3-phosphate  (cytosol)
   Genes: SA0036 or SA0220 or SA0820 or SA0969 or SA1542

67. alpha-L-fucoside fucohydrolase, EC 3.2.1.51
   alpha-L-Fucoside + H2O <=> Alcohol + 6-Deoxy-L-galactose  (cytosol)

68. 6-O-(beta-D-xylopyranosyl)-beta-D-glucopyranoside, EC 3.2.1.149
   6-O-(beta-D-Xylopyranosyl)-beta-D-glucopyranoside + H2O <=> 6-O-(beta-D-Xylopyranosyl)-beta-D-glucopyranose + Alcohol  (cytosol)

69. Acetic-ester acetylhydrolase, EC 3.1.1.6
   Acetic ester + H2O <=> Alcohol + Acetate  (cytosol)

70. cysteine synthase (Thiosulfate), EC 2.5.1.47, 2.5.1.49
   O-Acetyl-L-serine + Thiosulfate + Thioredoxin + H+ <=> L-Cysteine + Sulfite + Thioredoxin disulfide + Acetate  (cytosol)
   Genes: SA0471

71. O-Acetylhomoserine succinate-lyase (adding cysteine), EC 2.5.1.48
   O-Acetyl-L-homoserine + L-Selenocysteine <=> L-Selenocystathionine + Acetate  (cytosol)
   Genes: SA0347

72. aryl-ester hydrolase, EC 3.1.1.2
   Phenol + Acetate <=> Phenyl acetate + H2O  (cytosol)

73. aryl-ester hydrolase, EC 3.1.1.2
   Phenyl acetate + H2O <=> Phenol + Acetate  (cytosol)

74. O-Succinyl-L-homoserine succinate-lyase (adding cysteine), EC 2.5.1.48
   Cystathionine + Succinate <=> O-Succinyl-L-homoserine + L-Cysteine  (cytosol)
   Genes: SA0347

75. R04233
   CTP + D-4'-Phosphopantothenate + L-Cysteine <=> CDP + Orthophosphate + (R)-4'-Phosphopantothenoyl-L-cysteine  (cytosol)

76. BIOMASS_Becker
   20000 H2O + 20000 ATP + 9.68 L-Glutamate + 8.72 L-Glutamine + 6.6 L-Alanine + 5.45 L-Lysine + 5.21 L-Leucine + 4.48 L-Aspartate 4-semialdehyde + 4.48 L-Asparagine + 4.12 L-Valine + 4.06 L-Isoleucine + 4.01 GMP + 3.88 L-Arginine + 3.51 Glycine + 3.33 L-Phenylalanine + 3.11 AMP + 2.6 L-Serine + 2.54 L-Threonine + 2.39 UMP + 2.3 L-Tyrosine + 2.2 CMP + 2.12 L-Proline + 1.94 L-Methionine + 1.78 UDP-N-acetylmuramate + 1.45 L-Histidine + 1.27 L-Tryptophan + 1.27 LL-2,6-Diaminoheptanedioate + 1.22 N-Acetyl-D-glucosamine 1-phosphate + 0.79 L-Cysteine + 0.76 dAMP + 0.73 dTMP + 0.6 dGMP + 0.53 dCMP + 0.38 N-Acetyl-D-glucosamine + 0.23 alpha-D-Glucosamine 1-phosphate + 0.01 Thiamine + 0.01 Tetrahydrofolate + 0.01 Spermidine + 0.01 Siroheme + 0.01 Hexadecanoic acid + 0.01 Putrescine + 0.01 NADP+ + 0.01 NAD+ + 0.01 5,10-Methylenetetrahydrofolate + 0.01 Heme O + 0.01 FAD + 0.01 10-Formyltetrahydrofolate => Biomass  (cytosol)

77. 2'-Deoxyribonucleoside diphosphate:oxidized-thioredoxin, EC 1.17.4.1
   2'-Deoxyribonucleoside diphosphate + Thioredoxin disulfide + H2O <=> Ribonucleoside diphosphate + Thioredoxin  (cytosol)
   Genes: SA0686 or SA0687

78. 2'-Deoxyribonucleoside triphosphate:oxydized-thioredoxin, EC 1.17.4.2
   2'-Deoxyribonucleoside triphosphate + Thioredoxin disulfide + H2O <=> Ribonucleoside triphosphate + Thioredoxin  (cytosol)

79. peptide-L-methionine:thioredoxin-disulfide S-oxidoreductase, EC 1.8.4.11
   Peptide-L-methionine + Thioredoxin disulfide + H2O <=> Peptide-L-methionine (S)-S-oxide + Thioredoxin  (cytosol)
   Genes: SA1194 or SA1257 or SA2453

80. sn-glycerol 3-phosphate:quinone oxidoreductase, EC 1.1.5.3
   sn-Glycerol 3-phosphate + Acceptor <=> Glycerone phosphate + Reduced acceptor  (cytosol)
   Genes: SA1142

81. 3-Methylbutanoyl-CoA:(acceptor) oxidoreductase, EC 1.3.8.4
   3-Methylbutanoyl-CoA + Acceptor <=> 3-Methylcrotonyl-CoA + Reduced acceptor  (cytosol)

82. Succinate:(acceptor) oxidoreductase, EC 1.3.99.-
   Succinate + Acceptor <=> Fumarate + Reduced acceptor  (cytosol)

83. Butanoyl-CoA:(acceptor) 2,3-oxidoreductase, EC 1.3.8.1
   Butanoyl-CoA + Acceptor <=> Crotonoyl-CoA + Reduced acceptor  (cytosol)

84. 3-Oxo-5alpha-steroid:(acceptor) delta4-oxidoreductase, EC 1.3.99.5
   3-Oxo-5alpha-steroid + Acceptor <=> 3-Oxo-Delta4-steroid + Reduced acceptor  (cytosol)

85. 3-oxo-5alpha-steroid:(acceptor) delta4-oxidoreductase, EC 1.3.99.5
   C05457 + Reduced acceptor <=> 7alpha,12alpha-Dihydroxy-5alpha-cholestan-3-one + Acceptor  (cytosol)

86. Ammonia:(acceptor) oxidoreductase, EC 1.7.99.1
   Acceptor + Ammonia + H2O <=> Hydroxylamine + Reduced acceptor  (cytosol)

87. rxn11638, EC 1.14.13.-
   N-Hydroxy-amino acid + Hydrogen + Reduced acceptor <=> 2-Oxoacid oxime + Acceptor  (cytosol)

88. rxn06350
   L-Galactono-1,4-lactone + Acceptor <=> D-Galacturonolactone + Reduced acceptor  (cytosol)

89. R04788
   all-trans-Phytofluene + Acceptor <=> all-trans-zeta-Carotene + Hydrogen + Reduced acceptor  (cytosol)

90. Acyl-CoA:(acceptor) 2,3-oxidoreductase, EC 1.3.8.7, 1.3.8.8
   Acyl-CoA + Acceptor <=> 2,3-Dehydroacyl-CoA + Reduced acceptor  (cytosol)

91. NADH:(quinone-acceptor) oxidoreductase, EC 1.6.99.3
   Acceptor + NADH + H+ <=> Reduced acceptor + NAD+  (cytosol)
   Genes: SA0799 or SA0802

92. 2,3-Dehydroacyl-CoA:sn-glycerol-3-phosphate O-acyltransferase, EC 2.3.1.15
   2,3-Dehydroacyl-CoA + sn-Glycerol 3-phosphate <=> CoA + 1-Acyl-sn-glycerol 3-phosphate  (cytosol)

93. 2,3-Dehydroacyl-CoA:1-acyl-sn-glycerol-3-phosphate, EC 2.3.1.51
   2,3-Dehydroacyl-CoA + 1-Acyl-sn-glycerol 3-phosphate <=> CoA + Phosphatidate  (cytosol)
   Genes: SA1548

94. i00010
   aminoacyl-diacyglycerol-lipoprotein + Phosphatidylglycerol <=> Phosphatidate + aminoacyl-diacyglyceryl-lipoprotein  (cytosol)

95. Hydrogen:quinone oxidoreductase, EC 1.12.5.1
   Menaquinone + Hydrogen <=> Menaquinol  (cytosol)

96. rxn03874, EC 4.2.1.17
   Crotonoyl-CoA + H2O <=> 3-Hydroxybutanoyl-CoA  (cytosol)

97. Glycerone phosphate phosphohydrolase (alkaline optimum), EC 3.1.3.1, 3.1.3.2
   Glycerone phosphate + H2O <=> Glycerone + Orthophosphate  (cytosol)
   Genes: SA2420

98. R00632
   Aldehyde + NAD+ + H2O <=> Acid + NADH + H+  (cytosol)

99. aldehyde:NADP+ oxidoreductase, EC 1.2.1.4, 1.2.1.5
   Aldehyde + NADP+ + H2O <=> Acid + NADPH + H+  (cytosol)

100. ITP:D-fructose-6-phosphate 1-phosphotransferase, EC 2.7.1.11
   ITP + D-Fructose 6-phosphate <=> IDP + D-Fructose 1,6-bisphosphate  (cytosol)
   Genes: SA1521

101. R01848
   ITP + Sedoheptulose 7-phosphate <=> IDP + Sedoheptulose 1,7-bisphosphate  (cytosol)

102. ATP:Sedoheptulose 7-phosphate 1-phosphotransferase, EC 2.7.1.11
   ATP + Sedoheptulose 7-phosphate <=> ADP + Sedoheptulose 1,7-bisphosphate  (cytosol)
   Genes: SA1521

103. R01847
   UTP + Sedoheptulose 7-phosphate <=> UDP + Sedoheptulose 1,7-bisphosphate  (cytosol)

104. UTP:D-fructose-6-phosphate 1-phosphotransferase, EC 2.7.1.11
   UTP + D-Fructose 6-phosphate <=> UDP + D-Fructose 1,6-bisphosphate  (cytosol)
   Genes: SA1521

105. ATP:D-fructose 6-phosphotransferase, EC 2.7.1.1, 2.7.1.4
   ATP + D-Fructose <=> ADP + D-Fructose 6-phosphate  (cytosol)
   Genes: SA1845

106. D-Mannose-6-phosphate ketol-isomerase, EC 5.3.1.8
   D-Mannose 6-phosphate <=> D-Fructose 6-phosphate  (cytosol)
   Genes: SA1945 or SA2435

107. D-Glucose-6-phosphate ketol-isomerase, EC 5.3.1.9
   D-Glucose 6-phosphate <=> D-Fructose 6-phosphate  (cytosol)
   Genes: SA0823

108. L-Histidinol:NAD+ oxidoreductase, EC 1.1.1.23
   L-Histidinol + 2 NAD+ + H2O <=> L-Histidine + 2 NADH + 2 H+  (cytosol)
   Genes: SA2470

109. R02414
   Shikimate + NADP+ <=> 5-Dehydroshikimate + NADPH  (cytosol)

110. 2-dehydro-D-gluconate:NADP+ 2-oxidoreductase, EC 1.1.1.274
   C00629 + NADP+ <=> 2,5-Didehydro-D-gluconate + NADPH + H+  (cytosol)

111. (R)-2,3-Dihydroxy-3-methylbutanoate:NADP+ oxidoreductase (isomerizing), EC 1.1.1.86, 1.1.1.383
   (R)-2,3-Dihydroxy-3-methylbutanoate + NADP+ <=> (S)-2-Acetolactate + NADPH + H+  (cytosol)
   Genes: SA1861

112. R02607
   Glycerate 3-phosphate + NAD+ <=> 3-Phosphonooxypyruvate + NADH + H+  (cytosol)

113. nitric oxide, NAD(P)H2:oxygen oxidoreductase, EC 1.14.12.17
   2 Nitric oxide + 2 Oxygen + NADH + H+ <=> 2 Nitrate + NAD+  (cytosol)
   Genes: SA0231

114. nitric oxide, NADPH2:oxygen oxidoreductase, EC 1.14.12.17
   2 Nitric oxide + 2 Oxygen + NADPH + H+ <=> 2 Nitrate + NADP+  (cytosol)
   Genes: SA0231

115. Nitrite:(acceptor) oxidoreductase, EC 1.7.99.-
   Ferricytochrome c + Nitrite <=> Nitrate + Ferrocytochrome c  (cytosol)

116. Ferrocytochrome-c:hydrogen-peroxide oxidoreductase, EC 1.11.1.5
   Hydrogen peroxide + 2 Ferrocytochrome c <=> 2 Ferricytochrome c + 2 H2O  (cytosol)

117. Ubiquinol:ferricytochrome-c oxidoreductase
   Ubiquinol + 2 Ferricytochrome c <=> Ubiquinone + 2 Ferrocytochrome c  (cytosol)

118. Ferrocytochrome-c:oxygen oxidoreductase, EC 1.7.2.1, 7.1.1.9
   Oxygen + 4 Ferrocytochrome c <=> 4 Ferricytochrome c + 2 H2O  (cytosol)

119. Nitrite:(acceptor) oxidoreductase, EC 1.7.99.-
   Ubiquinol + Nitrate <=> Ubiquinone + Nitrite  (cytosol)

120. Superoxide:superoxide oxidoreductase, EC 1.15.1.1
   2 O2.- + 2 H+ <=> Hydrogen peroxide + Oxygen  (cytosol)
   Genes: SA0128 or SA1382

121. R02567
   Betaine aldehyde + FAD + H2O <=> FADH2 + Betaine  (cytosol)

122. S-adenosyl-L-methionine:N,N-dimethylglycine N-methyltransferase, EC 2.1.1.157, 2.1.1.161, 2.1.1.162
   S-Adenosyl-L-methionine + N,N-Dimethylglycine <=> S-Adenosyl-L-homocysteine + Betaine  (cytosol)

123. S-Adenosyl-L-methionine:L-tryptophan 2-C-methyltransferase
   S-Adenosyl-L-methionine + L-Tryptophan <=> S-Adenosyl-L-homocysteine + Abrine  (cytosol)

124. S-Adenosyl-L-methionine:uroporphyrin-III C-methyltransferase, EC 2.1.1.107
   2 S-Adenosyl-L-methionine + Uroporphyrin III <=> 2 S-Adenosyl-L-homocysteine + Sirohydrochlorin  (cytosol)
   Genes: SA2186

125. S-adenosyl-L-methionine:uroporphyrinogen-III C-methyltransferase, EC 2.1.1.107
   S-Adenosyl-L-methionine + Uroporphyrinogen III <=> S-Adenosyl-L-homocysteine + Precorrin 1  (cytosol)
   Genes: SA2186

126. S-adenosyl-L-methionine:precorrin-1 C-methyltransferase, EC 2.1.1.107
   S-Adenosyl-L-methionine + Precorrin 1 <=> S-Adenosyl-L-homocysteine + Precorrin 2  (cytosol)
   Genes: SA2186

127. S-Adenosyl-L-methionine:tRNA (guanine-N1-)-methyltransferase, EC 2.1.1.228
   S-Adenosyl-L-methionine + tRNA <=> S-Adenosyl-L-homocysteine + tRNA containing N1-methylguanine  (cytosol)
   Genes: SA1083

128. S-Adenosyl-L-methionine:tRNA (guanine-N7-)-methyltransferase, EC 2.1.1.33
   S-Adenosyl-L-methionine + tRNA <=> S-Adenosyl-L-homocysteine + tRNA containing N7-methylguanine  (cytosol)
   Genes: SA1569

129. S-adenosyl-L-methionine:rRNA (adenine-N6-)-methyltransferase, EC 2.1.1.181
   rRNA + S-Adenosyl-L-methionine <=> rRNA containing N6-methyladenine + S-Adenosyl-L-homocysteine  (cytosol)

130. S-adenosyl-L-methionine:rRNA (guanine-N2-)-methyltransferase, EC 2.1.1.171, 2.1.1.172, 2.1.1.173, 2.1.1.174
   S-Adenosyl-L-methionine + rRNA <=> S-Adenosyl-L-homocysteine + rRNA containing N2-methylguanine  (cytosol)

131. S-adenosyl-L-methionine:tRNA 5-methylaminomethyl-2-thiouridinemethyltransferase, EC 2.1.1.61
   S-Adenosyl-L-methionine + tRNA <=> S-Adenosyl-L-homocysteine + tRNA containing 5-methylaminomethyl-2-thiouridylate  (cytosol)

132. rxn06285, EC 2.1.1.72
   S-Adenosyl-L-methionine + DNA adenine <=> S-Adenosyl-L-homocysteine + DNA 6-methylaminopurine  (cytosol)
   Genes: SA0391 or SA1534 or SA1626

133. S-adenosyl-L-methionine:sarcosine N-methyltransferase, EC 2.1.1.156, 2.1.1.157, 2.1.1.162
   S-Adenosyl-L-methionine + Sarcosine <=> S-Adenosyl-L-homocysteine + N,N-Dimethylglycine  (cytosol)

134. s-adenosylmethione:2-demethylmenaquinol methyltransferase
   2-Demethylmenaquinone + S-Adenosyl-L-methionine <=> Menaquinone + S-Adenosyl-L-homocysteine  (cytosol)

135. i00006
   1,2-diacylglycerol-4-O?밾omoserine + S-Adenosyl-L-methionine <=> S-Adenosyl-L-homocysteine + 1,2-diacylglycerol-4-O-(?쁍??Methyl)homoserine  (cytosol)

136. i00007
   1,2-diacylglycerol-4-O-(?쁍??Methyl)homoserine + S-Adenosyl-L-methionine <=> S-Adenosyl-L-homocysteine + 1,2-diacylglycerol-4-O-(N,N-dimethyl)homoserine  (cytosol)

137. i00008
   1,2-diacylglycerol-4-O-(N,N-dimethyl)homoserine + S-Adenosyl-L-methionine <=> S-Adenosyl-L-homocysteine + 1,2-diacylglycerol-4-O-(N,N,N-trimethyl)homoserine  (cytosol)

138. glutharedoxin:arsenate oxidoreductase, EC 1.20.4.1
   Arsenate ion + Glutaredoxin <=> Arsenite + Glutaredoxin disulfide  (cytosol)

139. rxn06283
   D-Glutamine <=> D-Glutamyl-peptide  (cytosol)

140. L-Glutamine:D-glutamyl-peptide 5-glutamyltransferase, EC 2.3.2.1
   L-Glutamine + D-Glutamyl-peptide <=> Ammonia + 5-D-Glutamyl-D-glutamyl-peptide  (cytosol)

141. Acyl-[acyl-carrier protein]:NADP+ oxidoreductase (A-specific), EC 1.3.1.10, 1.3.1.39, 1.3.1.104, 1.3.1.-
   Acyl-[acyl-carrier protein] + NADP+ <=> trans-2,3-Dehydroacyl-[acyl-carrier protein] + NADPH + H+  (cytosol)
   Genes: SA0869

142. R02660
   2-Methylpropanoyl-CoA + Oxygen <=> 2-Methylprop-2-enoyl-CoA + 2 H2O  (cytosol)

143. R03170
   2-Methylbutanoyl-CoA + Oxygen <=> 2-Methylbut-2-enoyl-CoA + 2 H2O  (cytosol)

144. rxn05778, EC 1.4.1.1, 1.4.1.2, 1.4.1.3, 1.4.1.4
   alpha-Amino acid + H2O + NAD+ <=> 2-Oxo acid + Ammonia + NADH + H+  (cytosol)
   Genes: SA1272 or SA1531 or SA0819

145. rxn05779, EC 1.4.1.1, 1.4.1.2, 1.4.1.3, 1.4.1.4
   alpha-Amino acid + H2O + NADP+ <=> 2-Oxo acid + Ammonia + NADPH + H+  (cytosol)
   Genes: SA1272 or SA1531 or SA0819

146. rxn07054, EC 4.3.1.17, 4.3.1.18, 4.3.1.19, 4.3.1.20
   alpha-Amino acid <=> 2-Oxo acid + Ammonia  (cytosol)
   Genes: SA2318 or SA2319 or SA1271 or SA1866